MNXR187708: reaction in the MetaNetX namespace

Reaction: 3-(1H-indol-3-yl)propanoate cation radical (MNXM1100449) + H2O (WATER) = Hydrogen oxide (MNXM1108316) + indole-3-propanoate (MNXM57347)
Mass and charge balanced.
Compounds:
- 3-(1H-indol-3-yl)propanoate cation radical (MNXM1100449; metacycM:CPD-21500), C11H9NO2, charge -1, SMILES O=C([O-])CCC1=C[N]C2=C1C=CC=C2
- H2O (WATER; mnx:WATER), H2O, charge 0, SMILES [H]O[H]
- Hydrogen oxide (MNXM1108316; seedM:cpd17154), HO, charge 0, SMILES [H]O
- indole-3-propanoate (MNXM57347; chebi:82916), C11H10NO2, charge -1, SMILES O=C([O-])CCC1=CNC2=C1C=CC=C2

The same reaction in each source database:
- ModelSEED rxn47907: Hydrogen oxide + indole-3-propionate = H2O + 3-(1H-indol-3-yl)propanoate cation radical
